Pathway: L-histidine degradation into L-glutamate
Organism: Thermosipho africanus (strain TCF52B)

Class: Amino-acid degradation

Sub-pathway: N-formimidoyl-L-glutamate from L-histidine
Step 2 of 3: Urocanate hydratase, gene hutU (THA_189), UniProt B7IF30, EC 4.2.1.49
  4-imidazolone-5-propanoate = trans-urocanate + H2O [RHEA:13101]
  Cofactors: NAD(+)
  Location: Cytoplasm
  Evidence for the pathway: by sequence model
